Reaction: (2E)-geranial + H(+) + NADPH = (1S,2R,4R)-neoisodihydrocarveol + NADP(+)
Mass and charge balanced.
Compounds:
- (2E)-geranial (MNXM1368412; chebi:16980), C10H16O, charge 0, SMILES CC(C)=CCC/C(C)=C/C=O
- H(+) (MNXM1; mnx:PROTON), H, charge 1, SMILES [H+]
- NADPH (MNXM738702; chebi:57783), C21H26N7O17P3, charge -4, SMILES NC(=O)C1=CN([C@@H]2O[C@H](COP(=O)([O-])OP(=O)([O-])OC[C@H]3O[C@@H](N4C=NC5=C4N=CN=C5N)[C@H](OP(=O)([O-])[O-])[C@@H]3O)[C@@H](O)[C@H]2O)C=CC1
- (1S,2R,4R)-neoisodihydrocarveol (MNXM4905; chebi:50232), C10H18O, charge 0, SMILES C=C(C)[C@@H]1CC[C@H](C)[C@H](O)C1
- NADP(+) (MNXM5; chebi:58349), C21H25N7O17P3, charge -3, SMILES NC(=O)C1=CC=C[N+]([C@@H]2O[C@H](COP(=O)([O-])OP(=O)([O-])OC[C@H]3O[C@@H](N4C=NC5=C4N=CN=C5N)[C@H](OP(=O)([O-])[O-])[C@@H]3O)[C@@H](O)[C@H]2O)=C1

The same reaction in each source database:
- ModelSEED: NADP + (1S,2R,4R)-Neoiso-dihydrocarveol = NADPH + H+ + Geranial

Names: alcohol dehydrogenase [NAD(P)+]; ALCOHOL-DEHYDROGENASE-NADP+-RXN.c.metaexp.CPD-10031_GERANIAL_NADP_NADPH; alcohol dehydrogenase [NAD(P)]; alcohol:NAD(P)+ oxidoreductase; aldehyde reductase (NADPH/NADH); retinal reductase; alcohol dehydrogenase [NAD(P)(+)]
EC numbers: 1.1.1.71 (alcohol dehydrogenase [NAD(P)(+)])
Source identifiers: ModelSEED rxn35800
MetaNetX MNXR181136
